ARL2
Organism: Homo sapiens

Complexes listed under this subunit:
ARL2, ARL2BP [PDB; PDB:3dof, PDB:3doe]
ARL2-TBCD complex: ARL2, TBCD [CORUM; PMID 28126905, 10831612]